Curated chemical-gene interactions, Comparative Toxicogenomics Database
Organism: Homo sapiens

The compound metabolite results in increased expression of protein:
- NFE2L2, SIRT1 (PMID 30965081)

The compound metabolite results in decreased activity of protein:
- CAT (PMID 30965081)

Interactions in context:
- [monobutyl phthalate co-treated with the compound metabolite] results in increased expression of CASP3 protein modified form (PMID 30965081)

Effects on cell and tissue processes:
- the compound results in decreased cell population proliferation, in Brain, Cell Line, Tumor (PMID 36641037)
- the compound metabolite results in decreased DNA modification, in Sertoli Cells, Cell Line (PMID 30965081)
- [the compound metabolite results in decreased DNA modification] which results in decreased abundance of 8-Hydroxy-2'-Deoxyguanosine, in Sertoli Cells, Cell Line (PMID 30965081)
- [monobutyl phthalate co-treated with the compound metabolite] results in decreased DNA modification, in Sertoli Cells, Cell Line (PMID 30965081)
- [[monobutyl phthalate co-treated with the compound metabolite] results in decreased DNA modification] which results in decreased abundance of 8-Hydroxy-2'-Deoxyguanosine, in Sertoli Cells, Cell Line (PMID 30965081)
- [monobutyl phthalate co-treated with the compound metabolite] results in increased negative regulation of superoxide dismutase activity, in Sertoli Cells, Cell Line (PMID 30965081)
- the compound results in increased positive regulation of granulocyte differentiation, in Bone Marrow, Hematopoietic Stem Cells, Cells, Cultured (PMID 12744730)
- the compound results in increased positive regulation of hematopoietic stem cell proliferation, in Bone Marrow, Hematopoietic Stem Cells, Cells, Cultured (PMID 12744730)

Compound: Ginsenosides (MeSH D036145)
